ANAPC1P4 (Homo sapiens): relations recorded in Comparative Toxicogenomics Database

ANAPC1P4 is affected by acrylamide [PMID 32763439].